Oxidative Stress Induced Senescence

Organism: Homo sapiens
Source: Reactome R-HSA-2559580

Oxidative stress, caused by increased concentration of reactive oxygen species (ROS) in the cell, can happen as a consequence of mitochondrial dysfunction induced by the oncogenic RAS (Moiseeva et al. 2009) or independent of oncogenic signaling. Prolonged exposure to interferon-beta (IFNB, IFN-beta) also results in ROS increase (Moiseeva et al. 2006). ROS oxidize thioredoxin (TXN), which causes TXN to dissociate from the N-terminus of MAP3K5 (ASK1), enabling MAP3K5 to become catalytically active (Saitoh et al. 1998). ROS also stimulate expression of Ste20 family kinases MINK1 (MINK) and TNIK through an unknown mechanism, and MINK1 and TNIK positively regulate MAP3K5 activation (Nicke et al. 2005).
MAP3K5 phosphorylates and activates MAP2K3 (MKK3) and MAP2K6 (MKK6) (Ichijo et al. 1997, Takekawa et al. 2005), which act as p38 MAPK kinases, as well as MAP2K4 (SEK1) (Ichijo et al. 1997, Matsuura et al. 2002), which, together with MAP2K7 (MKK7), acts as a JNK kinase.
MKK3 and MKK6 phosphorylate and activate p38 MAPK alpha (MAPK14) and beta (MAPK11) (Raingeaud et al. 1996), enabling p38 MAPKs to phosphorylate and activate MAPKAPK2 (MK2) and MAPKAPK3 (MK3) (Ben-Levy et al. 1995, Clifton et al. 1996, McLaughlin et al. 1996, Sithanandam et al. 1996, Meng et al. 2002, Lukas et al. 2004, White et al. 2007), as well as MAPKAPK5 (PRAK) (New et al. 1998 and 2003, Sun et al. 2007).
Phosphorylation of JNKs (MAPK8, MAPK9 and MAPK10) by MAP3K5-activated MAP2K4 (Deacon and Blank 1997, Fleming et al. 2000) allows JNKs to migrate to the nucleus (Mizukami et al. 1997) where they phosphorylate JUN. Phosphorylated JUN binds FOS phosphorylated by ERK1 or ERK2, downstream of activated RAS (Okazaki and Sagata 1995, Murphy et al. 2002), forming the activated protein 1 (AP-1) complex (FOS:JUN heterodimer) (Glover and Harrison 1995, Ainbinder et al. 1997).
Activation of p38 MAPKs and JNKs downstream of MAP3K5 (ASK1) ultimately converges on transcriptional regulation of CDKN2A locus. In dividing cells, nucleosomes bound to the CDKN2A locus are trimethylated on lysine residue 28 of histone H3 (HIST1H3A) by the Polycomb repressor complex 2 (PRC2), creating the H3K27Me3 (Me3K-28-HIST1H3A) mark (Bracken et al. 2007, Kotake et al. 2007). The expression of Polycomb constituents of PRC2 (Kuzmichev et al. 2002) - EZH2, EED and SUZ12 - and thereby formation of the PRC2, is positively regulated in growing cells by E2F1, E2F2 and E2F3 (Weinmann et al. 2001, Bracken et al. 2003). H3K27Me3 mark serves as a docking site for the Polycomb repressor complex 1 (PRC1) that contains BMI1 (PCGF4) and is therefore named PRC1.4, leading to the repression of transcription of p16INK4A and p14ARF from the CDKN2A locus, where PCR1.4 mediated repression of p14ARF transcription in humans may be context dependent (Voncken et al. 2005, Dietrich et al. 2007, Agherbi et al. 2009, Gao et al. 2012). MAPKAPK2 and MAPKAPK3, activated downstream of the MAP3K5-p38 MAPK cascade, phosphorylate BMI1 of the PRC1.4 complex, leading to dissociation of PRC1.4 complex from the CDKN2A locus and upregulation of p14ARF transcription (Voncken et al. 2005). AP-1 transcription factor, formed as a result of MAP3K5-JNK signaling, as well as RAS signaling, binds the promoter of KDM6B (JMJD3) gene and stimulates KDM6B expression. KDM6B is a histone demethylase that removes H3K27Me3 mark i.e. demethylates lysine K28 of HIST1H3A, thereby preventing PRC1.4 binding to the CDKN2A locus and allowing transcription of p16INK4A (Agger et al. 2009, Barradas et al. 2009, Lin et al. 2012).
p16INK4A inhibits phosphorylation-mediated inactivation of RB family members by CDK4 and CDK6, leading to cell cycle arrest (Serrano et al. 1993). p14ARF inhibits MDM2-mediated degradation of TP53 (p53) (Zhang et al. 1998), which also contributes to cell cycle arrest in cells undergoing oxidative stress. In addition, phosphorylation of TP53 by MAPKAPK5 (PRAK) activated downstream of MAP3K5-p38 MAPK signaling, activates TP53 and contributes to cellular senescence (Sun et al. 2007).
References, PMID: 9628874, 9529249, 17344414, 22325352, 9030721, 8846784, 15563468, 17254968, 19462008, 19451218, 22020331, 8774846, 8974401, 8622688, 9162092, 9564042, 7816143, 17332741, 15866172, 7588633, 12134156, 8259215, 11062067, 8622669, 19451217, 14532106, 12808055, 16436515, 16337592, 11564866, 19528227, 12435631, 17395714, 12189133, 17210787, 15287722, 12171911, 8626550, 9195981

Parent pathway: Cellular Senescence

Steps, following the curated links (steps without a link are placed after those that make their inputs):

1. Phosphorylation of human JNKs by activated MKK4/MKK7
Equation: MAPK8,9,10 + 2 ATP => phosphorylated JNKs: MAPK8_MAPK9_MAPK10 + 2 ADP
Compartment: cytosol
Catalyst: p-MAP2K4/p-MAP2K7, JUN kinase kinase activity (EC 2.7.12.2)
Activated human JNK kinases (MKK4 and MKK7) phosphorylate Thr183 and Tyr185 residues in the characteristic Thr-Pro-Tyr phosphoacceptor loop of each JNK.
JNK is differentially regulated by MKK4 and MKK7 depending on the stimulus. MKK7 is the primary activator of JNK in TNF, LPS, and PGN responses. However, TLR3 cascade requires both MKK4 and MKK7. Some studies reported that in three JNK isoforms tested MKK4 shows a striking preference for the tyrosine residue (Tyr-185), and MKK7 a striking preference for the threonine residue (Thr-183).
Where:
  MAPK8,9,10 = any of MAPK8, MAPK9, MAPK10
  phosphorylated JNKs: MAPK8_MAPK9_MAPK10 = any of p-T,Y-MAPK8, p-T183,Y185-MAPK9, p-T221,Y223-MAPK10
  p-T,Y-MAPK8: with O-phospho-L-threonine, O4'-phospho-L-tyrosine
  p-T183,Y185-MAPK9: with O-phospho-L-threonine at 183, O4'-phospho-L-tyrosine at 185
  p-T221,Y223-MAPK10: with O-phospho-L-threonine at 221, O4'-phospho-L-tyrosine at 223
  p-MAP2K4/p-MAP2K7 = any of p-S271,T275-MAP2K7, p-S257,T261-MAP2K4
  p-S271,T275-MAP2K7: with O-phospho-L-serine at 271, O-phospho-L-threonine at 275
  p-S257,T261-MAP2K4: with O-phospho-L-serine at 257, O-phospho-L-threonine at 261
References, PMID: 11062067, 18713996, 16186825, 9162092, 13130464, 17875933
Follows, from another pathway: Activated TAK1 phosphorylates MKK4/MKK7 (in JNK (c-Jun kinases) phosphorylation and activation mediated by activated human TAK1); Phosphorylation of MEK7 by MEKK1 (in FCERI mediated MAPK activation)
Next: step 2

2. Activated human JNKs migrate to nucleoplasm
Equation: phosphorylated JNKs: MAPK8_MAPK9_MAPK10 [cytosol] => Phosphorylated JNKs: MAPK8, MAPK9, MAPK10 [nucleoplasm]
c-Jun NH2 terminal kinase (JNK) plays a role in conveying signals from the cytosol to the nucleus, where they associate and activate their target transcription factors.
Where:
  Phosphorylated JNKs: MAPK8, MAPK9, MAPK10 = any of p-T,Y-MAPK8, p-T183,Y185-MAPK9, p-T221,Y223-MAPK10
References, PMID: 12193592, 13130464, 9195981
Next: step 3
Leads on, in another pathway, to: Phosphorylated MAPKs phosphorylate ATF-2 (in Activation of the AP-1 family of transcription factors)

3. Activated JNKs phosphorylate c-JUN
Equation: JUN + 2 ATP => 2 ADP + p-S63,S73-JUN
Compartment: nucleoplasm
Catalyst: Phosphorylated JNKs: MAPK8, MAPK9, MAPK10, JUN kinase activity (EC 2.7.11.24)
JNK (c-Jun N-terminal Kinase) phosphorylates several transcription factors including c-Jun after translocation to the nucleus.
Where:
  p-S63,S73-JUN: with O-phospho-L-serine at 63, O-phospho-L-serine at 73
References, PMID: 10871633, 9561845, 18793328
Next: step 20
Leads on, in another pathway, to: Formation of Activated Protein 1 (AP-1) complex. ATF2/c-JUN heterodimer. (in Activation of the AP-1 family of transcription factors)

4. RAS signaling and prolonged interferon-beta stimulation promote generation of reactive oxygen species (ROS)
Product: ROS
Compartment: cytosol
Activators (+): p-T,Y MAPK dimers [nucleoplasm] | IFNB1 [extracellular region]
Oncogenic RAS signaling leads to mitochondrial dysfunction, resulting in increased mitochondrial production of reactive oxygen species (ROS), which contributes to cellular senescence (Moiseeva et al. 2009). The exact biochemical mechanism of RAS-induced mitochondrial dysfunction has not been established. Prolonged exposure to interferon-beta (INFB, INF-beta) also results in increased ROS concentration in the cell and triggers cellular senescence (Moiseeva et al. 2006). Although the positive regulation of ROS production by interferon signaling is well documented (Huang et al. 2007, Yang et al. 2007, Yim et al. 2012), the precise mechanism is not known.
Where:
  ROS = reactive oxygen species
  p-T,Y MAPK dimers = any of phospho-ERK-1 dimer, p-Y185,Y187 MAPK1 dimer
  phospho-ERK-1 dimer = complex of 2 p-T202,Y204-MAPK3
  p-T202,Y204-MAPK3: with O-phospho-L-threonine at 202, O4'-phospho-L-tyrosine at 204
  p-Y185,Y187 MAPK1 dimer = complex of 2 p-T185,Y187-MAPK1
  p-T185,Y187-MAPK1: with O-phospho-L-threonine at 185, O4'-phospho-L-tyrosine at 187
References, PMID: 17765224, 16436515, 16826196, 19528227, 22683641
Next: step 14, step 5

5. ROS oxidize thioredoxin and activate MAP3K5
Equation: ROS + MAP3K5:TXN => 2xHC-TXN + MAP3K5
Compartment: cytosol
Activators (+): MINK1/TNIK
When in reduced form, TXN (thioredoxin) binds the amino terminus of MAP3K5 (ASK1) and inhibits its kinase activity. Once reactive oxygen species (ROS) oxidize TXN, TXN dissociates from MAP3K5, enabling MAP3K5 to phosphorylate downstream targets (Saitoh et al. 1998). Increased expression and activity of MINK1 (MINK) (and possibly other Ste20 family kinases TNIK and MAP4K), which is induced by ROS generated as a consequence of oncogenic RAS signaling, may contribute to MAP3K5 activation (Nicke et al. 2005).
Where:
  MAP3K5:TXN = complex of MAP3K5, TXN
  2xHC-TXN: with L-cystine (cross-link) at 32
  MINK1/TNIK = any of MINK1, TNIK, MAP4K4
References, PMID: 16337592, 9564042
Next: step 13, step 6

6. MAP3K5 phosphorylates MKK3 and MKK6
Equation: MKK3, MKK6 + 2 ATP => p-S218,T222-MAP2K3, p-S207,T211-MAP2K6 + 2 ADP
Compartment: cytosol
Catalyst: MAP3K5, protein serine/threonine kinase activity (EC 2.7.11.-)
MAP3K5 (ASK1) phosphorylates and activates MAP2K3 (MKK3) and MAP2K6 (MKK6) (Ichijo et al. 1997). A conserved docking site, DVD, at the C-terminus of MAP2K3 and MAP2K6 is needed for the interaction with MAP3K5 and MAP3K5-mediated activation (Takekawa et al. 2005).
Where:
  MKK3, MKK6 = any of MAP2K3, MAP2K6
  p-S218,T222-MAP2K3, p-S207,T211-MAP2K6 = any of p-S218,T222-MAP2K3, p-S207,T211-MAP2K6
  p-S218,T222-MAP2K3: with O-phospho-L-serine at 218, O-phospho-L-threonine at 222
  p-S207,T211-MAP2K6: with O-phospho-L-serine at 207, O-phospho-L-threonine at 211
References, PMID: 15866172, 8974401
Next: step 7

7. Phosphorylated MKK3/MKK6 migrates to nucleus
Equation: p-S218,T222-MAP2K3, p-S207,T211-MAP2K6 [cytosol] => p-S189,T193-MAP2K3, p-S207,T211-MAP2K6 [nucleoplasm]
The p38 activators MKK3 (MAP2K3) and MKK6 (MAP2K6) were present in both the nucleus and the cytoplasm, consistent with a role in activating p38 in the nucleus.
Where:
  p-S189,T193-MAP2K3, p-S207,T211-MAP2K6 = any of p-S218,T222-MAP2K3, p-S207,T211-MAP2K6
References, PMID: 9768359, 7535770
Follows, from another pathway: activated human TAK1 phosphorylates MKK3/MKK6 (in activated TAK1 mediates p38 MAPK activation)
Next: step 8, step 10
Leads on, in another pathway, to: MAP2K6 phosphorylates PIP4K2B (in PI5P Regulates TP53 Acetylation)

8. Activated human MKK3/MKK6 phosphorylates p38 MAPK complexed with MAPKAPK2 or MAPKAPK3
Equation: 2 ATP + p38 MAPK:MAPKAPK2,3 => 2 ADP + p-p38 MAPK: MAPKAPK2,3
Compartment: nucleoplasm
Catalyst: p-S189,T193-MAP2K3, p-S207,T211-MAP2K6, MAP kinase kinase activity (EC 2.7.12.2)
The MAPK level components of this cascade are p38MAPK-alpha, -beta, -gamma and -sigma. All of those isoforms are activated by phosphorylation of the Thr and Tyr in the Thr-Gly-Tyr motif in their activation loops.
Where:
  p38 MAPK:MAPKAPK2,3 = complex of MAPKAP2,3, MAPK14,MAPK11
  MAPKAP2,3 = any of MAPKAPK2, MAPKAPK3
  MAPK14,MAPK11 = any of MAPK11, MAPK14
  p-p38 MAPK: MAPKAPK2,3 = complex of p-MAPK11/p-MAPK14, MAPKAP2,3
  p-MAPK11/p-MAPK14 = any of p-MAPK11-1, p-T180,Y182-MAPK14
  p-MAPK11-1: with O-phospho-L-threonine at 180, O4'-phospho-L-tyrosine at 182
  p-T180,Y182-MAPK14: with O-phospho-L-threonine at 180, O4'-phospho-L-tyrosine at 182
References, PMID: 8622669, 7535770
Next: step 9
Leads on, in another pathway, to: Phosphorylated MAPKs phosphorylate ATF-2 (in Activation of the AP-1 family of transcription factors)

9. Active p38 MAPK phosphorylates MAPKAPK2 or 3
Equation: p-p38 MAPK: MAPKAPK2,3 + 3 ATP => 3 ADP + p-p38 MAPK:p-MAPKAPK2/3
Compartment: nucleoplasm
Catalyst: p-p38 MAPK: MAPKAPK2,3, protein serine/threonine kinase activity (active unit: p-MAPK11/p-MAPK14) (EC 2.7.11.-)
Human p38 MAPK alpha forms a complex with MK2 even when the signaling pathway is not activated. This heterodimer is found mainly in the nucleus. The crystal structure of the unphosphorylated p38alpha-MK2 heterodimer was determined. The C-terminal regulatory domain of MK2 binds in the docking groove of p38 MAPK alpha, and the ATP-binding sites of both kinases are at the heterodimer interface (ter Haar et al. 2007).
Upon activation, p38 MAPK alpha activates MK2 by phosphorylating Thr-222, Ser-272, and Thr-334 (Ben-Levy et al. 1995).
The phosphorylation of MK2 at Thr-334 attenuates the affinity of the binary complex MK2:p38 alpha by an order of magnitude and leads to a large conformational change of an autoinhibitory domain in MK2. This conformational change unmasks not only the MK2 substrate-binding site but also the MK2 nuclear export signal (NES) thus leading to the MK2:p38 alpha translocation from the nucleus to the cytoplasm. Cytoplasmic active MK2 then phosphorylates downstream targets such as the heat-shock protein HSP27 and tristetraprolin (TTP) (Meng et al. 2002, Lukas et al. 2004, White et al. 2007).
MAPKAPK (MAPK-activated protein) kinase 3 (MK3, also known as 3pK) has been identified as the second p38 MAPK-activated kinase that is stimulated by different stresses (McLaughlin et al. 1996; Sithanandam et al. 1996; reviewed in Gaestel 2006). MK3 shows 75% sequence identity to MK2 and, like MK2, is activated by p38 MAPK alpha and p38 MAPK beta. MK3 phosphorylates peptide substrates with kinetic constants similar to MK2 and phosphorylates the same serine residues in HSP27 at the same relative rates as MK2 (Clifton et al. 1996) indicating an identical phosphorylation-site consensus sequence. Hence, it is assumed that its substrate spectrum is either identical to or at least overlapping with MK2.
Where:
  p-p38 MAPK:p-MAPKAPK2/3 = complex of Active MAPKAP kinase, p-MAPK11/p-MAPK14
  Active MAPKAP kinase = any of p-T222,S272,T334-MAPKAPK2, p-S,2T-MAPKAPK3
  p-T222,S272,T334-MAPKAPK2: with O-phospho-L-threonine at 222, O-phospho-L-serine at 272, O-phospho-L-threonine at 334
  p-S,2T-MAPKAPK3: with 2 x O-phospho-L-threonine, O-phospho-L-serine
References, PMID: 17395714, 17255097, 8774846, 15287722, 8622688, 12171911, 8626550, 8846784
Next: step 29
Leads on, in another pathway, to: Nuclear export of human p38 MAPK mediated by its substrate MAPKAPK2 or 3 (in activated TAK1 mediates p38 MAPK activation)

10. Activated human MKK3/MKK6 phosphorylates p38 MAPK complexed with MAPKAPK5
Equation: p38 MAPK:MAPKAPK5 + 2 ATP => 2 ADP + phospho-p38 MAPK: MAPKAPK5
Compartment: nucleoplasm
Catalyst: p-S189,T193-MAP2K3, p-S207,T211-MAP2K6, MAP kinase kinase activity (EC 2.7.12.2)
MAPKAPK5 (PRAK) forms a complex with MAPK14 (p38 alpha) or MAPK11 (p38 beta) irrespective of the phosphorylation status and kinase activity of MAPKAPK5, MAPK14 and MAPK11 (New et al. 2003). Phosphorylation of p38 alpha and p38 beta by MKK3 or MKK6 (Raingeaud et al. 1996), however, is required for the subsequent activation of MAPKAPK5 by p38 MAPK (New et al. 1998, Sun et al. 2007).
Where:
  p38 MAPK:MAPKAPK5 = complex of MAPKAPK5, MAPK14,MAPK11
  phospho-p38 MAPK: MAPKAPK5 = complex of MAPKAPK5, p-MAPK11/p-MAPK14
References, PMID: 17254968, 9628874, 8622669, 12808055
Next: step 11

11. Active p38 MAPK phosphorylates MAPKAPK5
Equation: ATP + phospho-p38 MAPK: MAPKAPK5 => phospho-p38 MAPK:p-T-182-MAPKAPK5 + ADP
Compartment: nucleoplasm
Catalyst: phospho-p38 MAPK: MAPKAPK5, protein serine/threonine kinase activity (EC 2.7.11.-)
MAPK14 (p38 alpha) and MAPK11 (p38 beta) phosphorylate MAPKAPK5 (PRAK) on threonine residue 182, located in the conserved LMTP site in the T-loop of the kinase domain. Phosphorylation of T182 is necessary for the MAPKAPK5 catalytic activity (New et al. 1998).
Where:
  phospho-p38 MAPK:p-T-182-MAPKAPK5 = complex of p-MAPK11/p-MAPK14, p-T182-MAPKAPK5
  p-T182-MAPKAPK5: with O-phospho-L-threonine at 182
References, PMID: 9628874
Next: step 12

12. MAPKAPK5 phosphorylates TP53
Equation: TP53 Tetramer + 4 ATP => 4 ADP + p-S37-TP53 Tetramer
Compartment: nucleoplasm
Catalyst: phospho-p38 MAPK:p-T-182-MAPKAPK5, protein serine/threonine kinase activity (active unit: p-T182-MAPKAPK5) (EC 2.7.11.-)
Activated MAPKAPK5 (PRAK) phosphorylates TP53 (p53) on serine residue S37, thereby activating it. MAPKAPK5-mediated phosphorylation of TP53 promotes growth arrest and senescence induced by oncogenic RAS, but is not needed for TP53-dependent growth arrest in response to DNA damage (Sun et al. 2007).
Where:
  TP53 Tetramer = complex of 4 TP53
  p-S37-TP53 Tetramer = complex of 4 p-S37-TP53
  p-S37-TP53: with O-phospho-L-serine at 37
References, PMID: 17254968
Follows, from another pathway: TP53 forms homotetramers (in Regulation of TP53 Expression)

13. MAP3K5 (ASK1) phosphorylates MAP2K4 (SEK1)
Equation: MAP2K4 + 2 ATP => 2 ADP + p-S257,T261-MAP2K4
Compartment: cytosol
Catalyst: MAP3K5, protein serine/threonine kinase activity (EC 2.7.11.-)
MAP3K5 (ASK1) phosphorylates and activates MAP2K4 (SEK1) (Ichijo et al. 1997). MAP3K5-mediated phosphorylation of MAP2K4 may be facilitated by MAPK8IP3 (JSAP1) (Matsuura et al. 2002).
References, PMID: 12189133, 8974401

14. Expression of MINK1/TNIK is positively regulated by ROS
Equation: MINK1/TNIK genes [nucleoplasm] => MINK1/TNIK [cytosol]
Activators (+): ROS [cytosol]
Reactive oxygen species (ROS) generated as a consequence of oncogenic RAS signaling induce expression and activation of Ste20 family kinases MINK1 (MINK), TNIK and, possibly, MAP4K4, which contributes to growth arrest and cellular senescence (Nicke et al. 2005).
Where:
  MINK1/TNIK genes = any of MINK1 gene, TNIK gene, MAP4K4 gene
References, PMID: 16337592

15. E2F1/2/3:DP1/2 binds SUZ12 gene promoter
Equation: SUZ12 Gene + E2F1,E2F2,E2F3:TFDP1,TFDP2 => SUZ12 Gene:E2F1/2/3:DP1/2
Compartment: nucleoplasm
E2F1, E2F2, E2F3 and E2F4 are all able to bind the promoter of SUZ12 (ChET 9) (Weinmann et al 2001), a subunit of the Polycomb repressor complex 2 (PRC2).
Where:
  E2F1,E2F2,E2F3:TFDP1,TFDP2 = complex of E2F1/2/3, TFDP1,TFDP2
  E2F1/2/3 = any of E2F1, E2F2, E2F3
  TFDP1,TFDP2 = any of TFDP1, TFDP2
  SUZ12 Gene:E2F1/2/3:DP1/2 = complex of SUZ12 Gene, E2F1,E2F2,E2F3:TFDP1,TFDP2
References, PMID: 11564866
Next: step 16

16. E2F1/2/3 stimulates SUZ12 transcription
Equation: SUZ12 Gene => SUZ12
Compartment: nucleoplasm
Activators (+): SUZ12 Gene:E2F1/2/3:DP1/2 (active unit: E2F1,E2F2,E2F3:TFDP1,TFDP2)
E2F1 was directly shown to activate the transcription from the SUZ12 promoter, and it is assumed that E2F2 and E2F3, which also bind SUZ12 promoter, are able to activate SUZ12 transcription (Weinmann et al. 2001).
References, PMID: 11564866
Next: step 26

17. E2F1/2/3:DP1/2 binds EZH2 gene promoter
Equation: EZH2 Gene + E2F1,E2F2,E2F3:TFDP1,TFDP2 => EZH2 Gene:E2F1/2/3:DP1/2
Compartment: nucleoplasm
EZH2 gene contains several E2F binding sites in its promoter, and these E2F-binding sites are needed for the responsiveness of EZH2 promoter to E2F1, E2F2 and E2F3. Only E2F1 with intact DNA-binding domain stimulates EZH2 transcription. Binding of E2F3 to EZH2 promoter was directly demonstrated by ChIP (Bracken et al. 2003).
Where:
  EZH2 Gene:E2F1/2/3:DP1/2 = complex of EZH2 Gene, E2F1,E2F2,E2F3:TFDP1,TFDP2
References, PMID: 14532106
Next: step 18

18. E2F1/2/3 stimulates EZH2 transcription
Equation: EZH2 Gene => EZH2
Compartment: nucleoplasm
Activators (+): EZH2 Gene:E2F1/2/3:DP1/2 (active unit: E2F1,E2F2,E2F3:TFDP1,TFDP2)
In growing cells, the transcription of EZH2 methyltransferase gene, which codes for a subunit of the Polycomb repressor complex 2 (PRC2), is stimulated by E2F1, E2F2 and E2F3 that bind E2F sites in the EZH2 promoter. Direct binding to EZH2 promoter was directly experimentally examined and confirmed only for E2F3, while it was also demonstrated that E2F1-mediated stimulation of EZH2 gene transcription depends on the intact DNA-binding domain of E2F1. E2F4 also binds EZH2 promoter directly, with the strongest enrichment in G0, which is likely needed for repression of EZH2 transcription in non-growing cells (Bracken et al. 2003).
References, PMID: 14532106
Next: step 26

19. c-FOS activation by phospho ERK1/2
Equation: FOS + 4 ATP => phosphorylated c-FOS + 4 ADP
Compartment: nucleoplasm
Catalyst: p-T,Y MAPK dimers, protein serine/threonine kinase activity (EC 2.7.11.-)
The Fos proteins(c-Fos, FosB, Fra1 and Fra2), which cannot homodimerize, form stable heterodimers with Jun proteins and thereby enhance their DNA binding activity.
On activation of the MAPK pathway, Ser-374 of Fos is phosphorylated by ERK1/2 and Ser-362 is phosphorylated by RSK1/2, the latter kinases being activated by ERK1/2. If stimulation of the MAPK pathway is sufficiently sustained, ERK1/2 can dock on an upstream FTYP amino acid motif, called the DEF domain (docking site for ERKs, FXFP), and phosphorylate Thr-331 and Thr-325.
Phosphorylation at specific sites enhances the transactivating potential of several AP-1 proteins, including Jun and Fos, without having any effect on their DNA binding activities. Thus, phosphorylation of Ser-362 and Ser-374 stabilizes c-Fos but has no demonstrated role in the control of transcriptional activity. On the contrary, phosphorylation of Thr-325 and Thr-331 enhances c-Fos transcriptional activity but has no demonstrated effect on protein turnover.
Where:
  phosphorylated c-FOS: with O-phospho-L-serine at 362, O-phospho-L-serine at 374, O-phospho-L-threonine at 325, O-phospho-L-threonine at 331
References, PMID: 7588633, 12134156
Follows, from another pathway: Phosphorylated MAPKs translocate into the nucleus (in RAF/MAP kinase cascade)
Next: step 20

20. Formation of Activated Protein 1 (AP-1) complex. cFOS/c-JUN heterodimer.
Equation: phosphorylated c-FOS + p-S63,S73-JUN => p-2S-cJUN:p-2S,2T-cFOS
Compartment: nucleoplasm
The bZIP domains of Jun and Fos form an X-shaped -helical structure, which binds to the palindromic AP-1 site (TGAGTCA) (Glover and Harrison, 1995).
Where:
  p-2S-cJUN:p-2S,2T-cFOS = complex of phosphorylated c-FOS, p-S63,S73-JUN
References, PMID: 9030721, 7816143
Next: step 21
Leads on, in another pathway, to: AP-1 binding to CD274 gene (in Regulation of PD-L1(CD274) transcription); AP-1 transcription factor binds IL1A promoter (in Senescence-Associated Secretory Phenotype (SASP)); AP-1 transcription factor binds IGFBP7 promoter (in Senescence-Associated Secretory Phenotype (SASP))

21. ERK1/2-activated AP1 complex binds KDM6B promoter
Equation: KDM6B Gene + p-2S-cJUN:p-2S,2T-cFOS => p-2S-cJUN:p-2S,2T-cFOS:KDM6B Gene
Compartment: nucleoplasm
Binding of the AP-1 (JUN:FOS) subunit JUN to the KDM6B (JMJD3) promoter, as well as the transcription of KDM6B gene increases after ERK activation (Lin et al. 2012).
Where:
  p-2S-cJUN:p-2S,2T-cFOS:KDM6B Gene = complex of KDM6B Gene, p-2S-cJUN:p-2S,2T-cFOS
References, PMID: 22020331, 19451217, 17825402
Next: step 22

22. AP-1 complex stimulates KDM6B transcription
Equation: KDM6B Gene => KDM6B
Compartment: nucleoplasm
Activators (+): p-2S-cJUN:p-2S,2T-cFOS:KDM6B Gene (active unit: p-2S-cJUN:p-2S,2T-cFOS)
Binding of the AP-1 (JUN:FOS) subunit JUN to the KDM6B (JMJD3) promoter, as well as the transcription of KDM6B gene increases after ERK activation (Lin et al. 2012).
References, PMID: 22020331
Next: step 23

23. KDM6B binds iron
Equation: KDM6B + Fe2+ => KDM6B:Fe2+
Compartment: nucleoplasm
KDM6B (JMJD3) binds iron. Formation of complex with Fe(II) is needed for the catalytic activity of KDM6B (De Santa et al. 2007).
Where:
  KDM6B:Fe2+ = complex of KDM6B, Fe2+
References, PMID: 17825402
Next: step 31

24. E2F1/2/3:DP1/2 binds EED gene promoter
Equation: EED Gene + E2F1,E2F2,E2F3:TFDP1,TFDP2 => EED Gene:E2F1/2/3:DP1/2
Compartment: nucleoplasm
EED gene contains several E2F binding sites in its promoter, and these E2F-binding sites are needed for the responsiveness of EED promoter to E2F1, E2F2 and E2F3. Only E2F1 with intact DNA-binding domain stimulates EED transcription. Binding of E2F3 to EED promoter was directly demonstrated by ChIP (Bracken et al. 2003).
Where:
  EED Gene:E2F1/2/3:DP1/2 = complex of EED Gene, E2F1,E2F2,E2F3:TFDP1,TFDP2
References, PMID: 14532106
Next: step 25

25. E2F1/2/3 stimulates EED transcription
Equation: EED Gene => EED
Compartment: nucleoplasm
Activators (+): EED Gene:E2F1/2/3:DP1/2 (active unit: E2F1,E2F2,E2F3:TFDP1,TFDP2)
In growing cells, the transcription of EED gene, which codes for a subunit of the Polycomb repressor complex 2 (PRC2), is stimulated by E2F1, E2F2 and E2F3 that bind E2F sites in the EED promoter. Direct binding to EED promoter was directly experimentally examined and confirmed only for E2F3, while it was also demonstrated that E2F1-mediated stimulation of EED gene transcription depends on the intact DNA-binding domain of E2F1. E2F4 also binds EED promoter directly, with the strongest enrichment in G0 (Bracken et al. 2003).
References, PMID: 14532106
Next: step 26

26. Formation of PRC2-EZH2 complex
Equation: EED + EZH2 + RBBP4 + SUZ12 + RBBP7 => PRC2 (EZH2) Core
Compartment: nucleoplasm
The Polycomb repressor complex 2, PRC2-EZH2, consists of 5 proteins: EZH2, EED, RBBP4 (RBAP48), RBBP7 (RBAP46) and SUZ12, and is evolutionarily conserved. While RBBP4 and RBBP7 are proteins involved in various chromatin remodeling complexes, EZH2, EED and SUZ12 belong to the Polycomb group. EZH2 is also a member of the SET family of histone methyltransferases, and PRC2 trimethylates lysine residues K10 and K28 of HIST1H3A (histone H3), with K28 being the preferred site (Kuzmichev et al. 2002).
Where:
  PRC2 (EZH2) Core = complex of EED, EZH2, RBBP4,7, SUZ12
  RBBP4,7 = any of RBBP4, RBBP7
References, PMID: 12435631
Next: step 27

27. PRC2-EZH2 trimethylates nucleosomes associated with CDKN2A promoter
Equation: CDKN2A Gene:Nucleosome + 6 SAM => 6 SAH + CDKN2A Gene:H3K27Me3-Nucleosome
Compartment: nucleoplasm
Catalyst: PRC2 (EZH2) Core, histone H3K27 methyltransferase activity (EC 2.1.1.356)
The Polycomb repressor complex 2 (PRC2) trimethylates histone HIST1H3A (H3) on lysine residue 28, producing an H3K27Me3 mark along the CDKN2A locus. The H3K27Me3 subsequently serves as a docking site for the PRC1.4 complex that includes BMI1 and CBX8 or CBX7 and acts to repress p16INK4A and, probably p14ARF transcription (Bracken et al. 2007). Proteins of the RB family may be involved in the regulation of enzymatic activity or the recruitment of PRC2 to the CDKN2A locus (Kotake et al. 2007). Conflicting results exist on the regulation of p14ARF expression by Polycomb group (PcG) proteins involved in the formation of PRC2 and PRC1. While p14ARF does not seem to be regulated by PcGs in human fibroblasts, in contrast to mouse embryonic fibroblasts - MEFs (Bracken et al. 2007), experiments on human CD34+ bone marrow cells (Bracken et al. 2007) and U2OS osteosarcoma cell line (Voncken et al. 2005) implicate PcGs in the regulation of p14ARF transcription.
Where:
  CDKN2A Gene:Nucleosome = complex of Nucleosome (Deacetylated), CDKN2A gene
  Nucleosome (Deacetylated) = complex of 2 HIST1H4 (H4C1), 2 Histone H2B, 2 Histone H2A, 2 Histone H3
  Histone H2B = any of HIST1H2BK, HIST3H2BB, HIST1H2BA (H2BC1), HIST1H2BC (H2BC4), HIST1H2BD (H2BC5), HIST1H2BL, HIST1H2BN, HIST1H2BM, HIST1H2BB (H2BC3), HIST1H2BH (H2BC9), HIST1H2BO, HIST2H2BE, HIST1H2BJ, H2BFS (H2BC12L)
  Histone H2A = any of Histone H2A-Bbd (H2AB1), HIST1H2AB (H2AC4), HIST1H2AJ, HIST1H2AD (H2AC7), HIST1H2AC (H2AC6), HIST2H2AA3, HIST2H2AC, H2AFJ (H2AJ), H2AFV (H2AZ2), H2AFX (H2AX)
  Histone H3 = any of HIST1H3A (H3C1), HIST2H3A (H3C15), H3F3A (H3-3A)
  SAM = S-adenosyl-L-methionine zwitterion
  SAH = S-adenosyl-L-homocysteine zwitterion
  CDKN2A Gene:H3K27Me3-Nucleosome = complex of Nucleosome with H3K27me3, CDKN2A gene
  Nucleosome with H3K27me3 = complex of 2 HIST1H4 (H4C1), 2 Histone H2B, 2 Histone H2A, 2 Histone H3 (H3K27me3)
  Histone H3 (H3K27me3) = any of Me3K28-HIST2H3A (H3C15), Me3K-28-H3F3A (H3-3A), H3K27Me3 (H3C1)
  Me3K28-HIST2H3A (H3C15): with N6,N6,N6-trimethyl-L-lysine at 28
  Me3K-28-H3F3A (H3-3A): with N6,N6,N6-trimethyl-L-lysine at 28
  H3K27Me3 (H3C1): with N6,N6,N6-trimethyl-L-lysine at 28
References, PMID: 17344414, 17210787
Next: step 31

28. PRC1.4 complex binds H3K27Me3 nucleosomes on CDKN2A promoter
Equation: PRC1.4 + CDKN2A Gene:H3K27Me3-Nucleosome => CDKN2A Gene:H3K27Me3-Nucleosome:PRC1.4
Compartment: nucleoplasm
PRC1.4 complex, which includes PCGF4 (BMI1), RING1 (RING1A) and RNF2 (RING1B) ubiquitin ligases and CBX proteins (Gao et al. 2012), binds nucleosomes trimethylated on the lysine residue 28 of histone H3 (Me3K-28-HIST1H3A, also known as H3K27Me3), located on CDKN2A promoter (Dietrich et al. 2007, Agherbi et al. 2009, Voncken et al. 2005), through interaction of BMI1 and CBX proteins with Me3K-28-HIST1H3A mark (Gao et al. 2012, Dietrich et al. 2007).
Where:
  PRC1.4 = complex of RING1,RNF2, PHC1,PHC2,PHC3, CBX2,CBX4,CBX6,CBX8, BMI1, SCMH1-2
  RING1,RNF2 = any of RING1, RNF2
  PHC1,PHC2,PHC3 = any of PHC1, PHC2, PHC3
  CBX2,CBX4,CBX6,CBX8 = any of CBX2, CBX4, CBX6, CBX8
  CDKN2A Gene:H3K27Me3-Nucleosome:PRC1.4 = complex of PRC1.4, CDKN2A Gene:H3K27Me3-Nucleosome
References, PMID: 19462008, 22325352, 17332741, 15563468
Next: step 29

29. p-MAPKAPK3 phosphorylates BMI1
Equation: CDKN2A Gene:H3K27Me3-Nucleosome:PRC1.4 + ATP => ADP + p-PRC1.4 complex + CDKN2A Gene:H3K27Me3-Nucleosome
Compartment: nucleoplasm
Catalyst: phospho-MAPK p38:p-MAPKAPK3, protein serine/threonine kinase activity (EC 2.7.11.-)
In response to stress-activated p38 signaling, MAPKAPK3 phosphorylates BMI1, leading to the dissociation of the PRC1.4 complex from chromatin and transcription of p14-ARF (Voncken et al. 2005).
Where:
  p-PRC1.4 complex = complex of RING1,RNF2, PHC1,PHC2,PHC3, CBX2,CBX4,CBX6,CBX8, p-BMI1, SCMH1-2
  p-BMI1: with O-phospho-L-serine
  phospho-MAPK p38:p-MAPKAPK3 = complex of p-S,2T-MAPKAPK3, p-MAPK11/p-MAPK14
References, PMID: 15563468
Next: step 30

30. MAPKAPK2/3-mediated removal of PRC1.4 complex stimulates p14ARF transcription
Equation: CDKN2A gene [nucleoplasm] => p14ARF mRNA (CDKN2A) [cytosol]
Activators (+): phospho-MAPK p38:p-MAPKAPK3 [nucleoplasm]
Transcription of p14ARF in response to oxidative stress induced p38 signaling is positively regulated by MAPKAPK3-mediated phosphorylation of BMI1 and the subsequent dissociation of the PRC1.4 complex from the CDKN2A locus (Voncken et al. 2005).
References, PMID: 15563468
Next: step 33

31. KDM6B demethylates H3K27me3 on p16INK4A promoter
Equation: 3 2OG + CDKN2A Gene:H3K27Me3-Nucleosome => CDKN2A Gene:Nucleosome + 3 SUCCA
Compartment: nucleoplasm
Catalyst: KDM6B:Fe2+, histone H3K27me2/H3K27me3 demethylase activity (EC 1.14.11.68)
Histone demethylase KDM6B (JMJD3) demethylates H3K27Me3 marks i.e. removes methyl groups from lysine 28 of histone HIST1H3A on CDKN2A locus, thereby activating CDKN2A transcription. In human cells, H3K27Me3 marks are predominantly found around the first exon of p16INK4A, and KDM6B therefore activates p16INK4A transcription but not p14ARF transcription. In mouse cells, H3K27Me3 marks are found throughout the Cdkn2a locus and Kdm6b demethylase activity induces transcription of both p16Ink4a and p19Arf. KDM6B action promotes both the oncogene-induced and oxidative stress-induced senescence (Agger et al. 2009, Barradas et al. 2009).
Where:
  2OG = 2-oxoglutarate(2-)
  SUCCA = succinate(2-)
References, PMID: 19451218, 19451217
Next: step 32

32. Demethylation of H3K27Me3 by KDM6B stimulates p16INK4A transcription, while binding of PRC1.4 complex to H3K27Me3 represses p16INK4A transcription
Equation: CDKN2A gene [nucleoplasm] => p16INK4A mRNA (CDKN2A) [cytosol]
Activators (+): KDM6B:Fe2+ [nucleoplasm]
Negative regulators: CDKN2A Gene:H3K27Me3-Nucleosome:PRC1.4 [nucleoplasm] (active unit: PRC1.4)
While binding of the PRC1.4 complex to the H3K27Me3 mark on the promoter of p16INK4A inhibits p16INK4A transcription (Dietrich et al. 2007, Agherbi et al. 2009), KDM6B-mediated demethylation of lysine 28 of histone HIST1H3A (the removal of H3K27Me3 mark) stimulates p16INK4A transcription (Agger et al. 2009, Barradas et al. 2009).
References, PMID: 19462008, 19451218, 19451217, 17332741
Next: step 39, step 33

33. miR-24 binds p16INK4A and p14ARF mRNAs
Equation: p16INK4A/p14ARF mRNA + miR-24 Nonendonucleolytic RISC => p16INK4A/p14ARF mRNA: miR-24 Nonendonucleolytic RISC
Compartment: cytosol
MicroRNA miR-24 is able to bind both p16INK4A mRNA (Lal et al. 2008) and p14ARF mRNA (To et al. 2012) through their shared 3'UTR. miR-24 inhibits translation of p16INK4A and p14ARF mRNAs, but does not induce mRNA degradation, resulting in expression of high levels of p16INK4A and p14ARF transcripts, while protein levels of p16INK4A and p14ARF are low (Lal et al. 2008, To et al. 2012).
Where:
  p16INK4A/p14ARF mRNA = any of p16INK4A mRNA (CDKN2A), p14ARF mRNA (CDKN2A)
  miR-24 Nonendonucleolytic RISC = complex of TNRC6 (GW182), Argonaute1/3/4: miR-24, MOV10
  TNRC6 (GW182) = any of TNRC6A, TNRC6B, TNRC6C
  Argonaute1/3/4: miR-24 = complex of Nonendonucleolytic Argonaute, miR-24
  Nonendonucleolytic Argonaute = any of AGO1, AGO3, AGO4
  miR-24 = any of MIR24-1, MIR24-2
  p16INK4A/p14ARF mRNA: miR-24 Nonendonucleolytic RISC = complex of p16INK4A/p14ARF mRNA, miR-24 Nonendonucleolytic RISC
References, PMID: 22336108, 18365017
Follows, from another pathway: p-T38-ETS1/p-T72-ETS2 stimulates transcription of p16INK4A mRNA (in Oncogene Induced Senescence); E2F1/E2F2/E2F3 and SP1 stimulate transcription of p14ARF mRNA (in Oncogene Induced Senescence)
Next: step 39, step 34

34. Translation of p14ARF mRNA is inhibited by miR-24
Equation: p14ARF mRNA (CDKN2A) => p14ARF (CDKN2A)
Compartment: cytosol
Negative regulators: p16INK4A/p14ARF mRNA: miR-24 Nonendonucleolytic RISC (active unit: miR-24 Nonendonucleolytic RISC)
MicroRNA miR-24 inhibits translation of p14ARF mRNA without causing mRNA degradation. This results in high p14ARF transcript level accompanied by low p14ARF protein level (To et al. 2012).
References, PMID: 22336108
Next: step 35
Leads on, in another pathway, to: p14ARF binds C1QBP (in Apoptotic factor-mediated response)

35. p14ARF translocates to the nucleus
Equation: p14ARF (CDKN2A) [cytosol] => p14ARF (CDKN2A) [nucleoplasm]
p14ARF is mainly localized inside the nucleus, specifically the nucleolus (Zhang and Xiong 1999, Lindstrom et al. 2000), similar to its mouse orthologue p19ARF (Tao and Levine 1999).
References, PMID: 10772813, 10359817, 10360174
Next: step 36

36. p14ARF forms a ternary complex with MDM2 and TP53
Equation: p-S166,S188-MDM2 dimer, p-S166,S188-MDM2,MDM4:TP53 + p14ARF (CDKN2A) => p14ARF:p-S166,S188-MDM2 dimer,p-S166,S188-MDM2:MDM4:TP53
Compartment: nucleoplasm
p14ARF forms a complex with TP53-bound MDM2 by interacting with the C-terminus of MDM2, while the N-terminus of MDM2 is involved in TP53 (p53) binding. p14ARF cannot associate with TP53 in the absence of MDM2 (Zhang et al. 1998).
Where:
  p-S166,S188-MDM2 dimer, p-S166,S188-MDM2,MDM4:TP53 = complex of p-S166,S188-MDM2 dimer, p-S166,S188-MDM2:MDM4, TP53 Tetramer
  p-S166,S188-MDM2 dimer, p-S166,S188-MDM2:MDM4 = any of p-S166,S188-MDM2 dimer, p-S166,S188-MDM2:MDM4
  p-S166,S188-MDM2 dimer = complex of 2 p-MDM2
  p-MDM2: with O-phospho-L-serine at 166, O-phospho-L-serine at 188
  p-S166,S188-MDM2:MDM4 = complex of MDM4, p-MDM2
  p14ARF:p-S166,S188-MDM2 dimer,p-S166,S188-MDM2:MDM4:TP53 = complex of p-S166,S188-MDM2 dimer, p-S166,S188-MDM2,MDM4:TP53, p14ARF (CDKN2A)
References, PMID: 9529249
Follows, from another pathway: MDM2 binds TP53 (in Stabilization of p53)
Next: step 37

37. p14ARF sequesters MDM2
Equation: p14ARF:p-S166,S188-MDM2 dimer,p-S166,S188-MDM2:MDM4:TP53 => TP53 Tetramer + p14ARF:p-S166,S188-MDM2 dimer,p-S166,S188-MDM2:MDM4
Compartment: nucleoplasm
Binding of p14ARF to MDM2 decreases the half-life of MDM2, likely through promoting MDM2 degradation. Thus, p14ARF inhibits MDM2-mediated ubiquitination and degradation of TP53 (Zhang et al. 1998).
Where:
  p14ARF:p-S166,S188-MDM2 dimer,p-S166,S188-MDM2:MDM4 = complex of p-S166,S188-MDM2 dimer, p-S166,S188-MDM2:MDM4, p14ARF (CDKN2A)
References, PMID: 9529249

38. MDM2 ubiquitinates TP53
Equation: 12 Ubiquitin + p-S166,S188-MDM2 dimer, p-S166,S188-MDM2,MDM4:TP53 => PolyUb-TP53 Tetramer + p-S166,S188-MDM2 dimer, p-S166,S188-MDM2:MDM4
Compartment: nucleoplasm
Catalyst: p-S166,S188-MDM2 dimer, p-S166,S188-MDM2,MDM4:TP53, ubiquitin protein ligase activity (EC 2.3.2.-)
Negative regulators: p14ARF:p-S166,S188-MDM2 dimer,p-S166,S188-MDM2:MDM4 (active unit: p14ARF (CDKN2A))
MDM2 is an ubiquitin ligase whose expression is positively regulated by TP53 (p53) (Wu et al. 1993). MDM2 binds TP53 tetramer (Maki 1999) and promotes its ubiquitination and subsequent degradation (Fuchs et al. 1998). Formation of MDM2 homodimers (Cheng et al. 2011) or heterodimers with MDM4 (MDMX) is needed for efficient ubiquitination of TP53 (Linares et al. 2003). While MDM2-TP53 binding occurs at the amino-terminus of TP53, MDM2 ubiquitinates TP53 lysine residues at the carboxy-terminus. Acetylation of those lysines can inhibit MDM2-dependent ubiquitination (Li et al. 2002).
Where:
  Ubiquitin = any of RPS27A(1-76), UBA52(1-76), UBB(1-76), UBB(77-152), UBB(153-228), UBC(1-76), UBC(77-152), UBC(153-228), UBC(229-304), UBC(305-380), UBC(381-456), UBC(457-532), UBC(533-608), UBC(609-684)
  PolyUb-TP53 Tetramer = complex of 4 PolyUb-TP53
  PolyUb-TP53: with ubiquitinylated lysine
References, PMID: 12421820, 10347217, 9824166, 8319905, 21986495, 10722742, 14507994
Follows, from another pathway: MDM2 binds TP53 (in Stabilization of p53)
Leads on, in another pathway, to: GTSE1 binds TP53 (in G2/M Checkpoints); Ubiquitinated TP53 translocates to the cytosol (in Stabilization of p53); USP7 deubiquitinates TP53 and counteracts MDM2 (in Regulation of TP53 Degradation)

39. Translation of p16INK4A mRNA is inhibited by miR-24
Equation: p16INK4A mRNA (CDKN2A) => MTS1 (CDKN2A)
Compartment: cytosol
Negative regulators: p16INK4A/p14ARF mRNA: miR-24 Nonendonucleolytic RISC (active unit: miR-24 Nonendonucleolytic RISC)
MicroRNA miR-24 inhibits translation of p16INK4A mRNA without causing mRNA degradation. This results in high p16INK4A transcript level accompanied by low p16INK4A protein level (Lal et al. 2008). p16INK4A acts as the inhibitor of cyclin-dependent kinases CDK4 and CDK6 which phosphorylate and inhibit RB1 protein thereby promoting G1 to S transition and cell cycle progression (Serrano et al. 1993).
References, PMID: 8259215, 18365017
Follows, from another pathway: p-T38-ETS1/p-T72-ETS2 stimulates transcription of p16INK4A mRNA (in Oncogene Induced Senescence); VENTX stimulates p16-INK4A transcription (in Transcriptional Regulation by VENTX)
Next: step 40

40. Association of INK4 family proteins with CDK4/6
Equation: CDK4,CDK6 + INK4 => CDK4,CDK6:INK4
Compartment: cytosol
Prior to mitogen activation, the inhibitory proteins of the INK4 family (p15, p16, p18, and p19) associate with the catalytic domains of free CDK4 and CDK6, preventing their association with D type cyclins (CCND1, CCND2 and CCND3), and thus their activation and their inhibitory phosphorylation of the RB family (Serrano et al. 1993, Hannon and Beach 1994, Guan et al. 1994, Guan et al. 1996, Parry et al. 1995). Inactivation and defects of RB1 strongly upregulate p16INK4A (Parry et al. 1995).
Where:
  CDK4,CDK6 = any of Cdk4, Cdk6
  INK4 = any of CDKN2B, MTS1 (CDKN2A), CDKN2C, CDKN2D
  CDK4,CDK6:INK4 = complex of CDK4,CDK6, INK4
References, PMID: 8259215, 8001816, 8741839, 8078588, 7859739
Follows, from another pathway: Activated CEBPB stimulates transcription of CDKN2B (in Senescence-Associated Secretory Phenotype (SASP)); SMAD2/3:SMAD4:SP1 complex stimulates transcription of CDKN2B (in SMAD2/SMAD3:SMAD4 heterotrimer regulates transcription)

Participating genes (94): AGO1, AGO3, AGO4, BMI1, CBX2, CBX4, CBX6, CBX8, CDK4, CDK6, CDKN2A, CDKN2B, CDKN2C, CDKN2D, E2F1, E2F2, E2F3, EED, EZH2, FOS, H2AB1, H2AC14, H2AC18, H2AC20, H2AC4, H2AC6, H2AC7, H2AJ, H2AX, H2AZ2, H2BC1, H2BC11, H2BC12, H2BC12L, H2BC13, H2BC14, H2BC15, H2BC17, H2BC21, H2BC26, H2BC3, H2BC4, H2BC5, H2BC9, H3-3A, H3C1, H3C15, H4C1, IFNB1, JUN, KDM6B, MAP2K3, MAP2K4, MAP2K6, MAP2K7, MAP3K5, MAP4K4, MAPK1, MAPK10, MAPK11, MAPK14, MAPK3, MAPK8, MAPK9, MAPKAPK2, MAPKAPK3, MAPKAPK5, MDM2, MDM4, MINK1, MIR24-1, MIR24-2, MOV10, PHC1, PHC2, PHC3, RBBP4, RBBP7, RING1, RNF2, RPS27A, SCMH1, SUZ12, TFDP1, TFDP2, TNIK, TNRC6A, TNRC6B, TNRC6C, TP53, TXN, UBA52, UBB, UBC